A putative signaling pathway of ERK5/ankrd1 for promoting catecholamine biosynthesis
ERK5 induces ankrd1 for catecholamine biosynthesis and homeostasis in adrenal medullary cells. Yutaro Obara, et al. Cell Signal. 2016 Mar;28(3):177-189. PMC6521842, Figure 9

A putative signaling pathway of ERK5/ankrd1 for promoting catecholamine biosynthesis. ERK5 is activated by NGF through TrkA. Whereas ERK5 signaling is required for TH gene expression and neurite outgrowth, ERK5 induces ankrd1 that promotes stabilization of TH protein and catecholamine biosynthesis.

Text mining of the figure suggests these Homo sapiens genes: NGF, ANKRD1, TH
